Type: synthetic organic

Targets:
dihydroorotate dehydrogenase (quinone) [DHODH] (inhibitor, inhibition; pIC50 4.3; human; PMID 28435533)
Plasmodium falciparum dihydroorotate dehydrogenase (inhibitor, inhibition; pIC50 7.9; plasmodium falciparum; PMID 28435533)
Plasmodium falciparum dihydroorotate dehydrogenase (pEC50 7.8; plasmodium falciparum dd2; SYBR Green I assay; PMID 28435533)

Ligand: BRD9185